SynGO synapse annotation of Actr2
Organism: Rattus norvegicus
Type: Gene Ontology causal activity model
Rationale: Adult rat forebrains were isolated, homogenized and then centrifuged multiple times (including one spin with a sucrose gradient) to yield postsynaptic densities (PSDs). PSDs were then separated on a 1D SDS gel and 14 gel slices were cut from this gel. The slices were trypsinzied and then separated using LC-MS/MS. MS/MS spectra were then compared to the NCBI database using the Sequest algorithm to identify peptides. 374 proteins were found in the PSD.. Experimental description: Paper just specifies rat with no reference to strain in this paper or the cited papers about the protocol.
Gene products: Actr2

Annotated activities:
1. activity of Actr2 [PMID 15020595]
   occurs in: postsynapse (part of forebrain) [PMID 15020595]